methylmercury II
Rattus norvegicus, Comparative Toxicogenomics Database, MeSH C030957

Methylmercury II results in increased expression of mRNA:
- Add1, Alb, Amn, Asns, Atp5if1, Cish, Dap, Dusp1, Dusp6, Gadd45a, Gadd45g, Guca2b, Hhex, Htatip2, Mcl1, Onecut1, Rab11b, Rgs3, Scnn1a, Slc17a1, Slc17a3, Socs2, Sparc, Sqstm1, Tnfrsf12a, Txnrd1 (PMID 17905399)

Methylmercury II results in decreased expression of mRNA:
- Gc, Hpgd, Igfbp1, Nr0b2, P2ry2, Slc22a7 (PMID 17905399)

Interactions in context:
- [Benzene co-treated with methylmercury II co-treated with Trichloroethylene] results in decreased expression of ACVR1C mRNA (PMID 17905399)
- [Benzene co-treated with methylmercury II co-treated with Trichloroethylene] results in decreased expression of ANPEP mRNA (PMID 17905399)
- [Benzene co-treated with methylmercury II co-treated with Trichloroethylene] results in increased expression of ARHGAP18 mRNA (PMID 17905399)
- [Benzene co-treated with methylmercury II co-treated with Trichloroethylene] results in increased expression of ATF5 mRNA (PMID 17905399)
- [Benzene co-treated with methylmercury II co-treated with Trichloroethylene] results in increased expression of BCL2L1 mRNA (PMID 17905399)
- [Benzene co-treated with methylmercury II co-treated with Trichloroethylene] results in increased expression of BET1 mRNA (PMID 17905399)
- [Benzene co-treated with methylmercury II co-treated with Trichloroethylene] results in increased expression of BNIP3 mRNA (PMID 17905399)
- [Benzene co-treated with methylmercury II co-treated with Trichloroethylene] results in increased expression of CASP3 mRNA (PMID 17905399)
- [Benzene co-treated with methylmercury II co-treated with Trichloroethylene] results in increased expression of CCNG1 mRNA (PMID 17905399)
- [Benzene co-treated with methylmercury II co-treated with Trichloroethylene] results in increased expression of CD47 mRNA (PMID 17905399)
- [Benzene co-treated with methylmercury II co-treated with Trichloroethylene] results in decreased expression of CD63 mRNA (PMID 17905399)
- [Benzene co-treated with methylmercury II co-treated with Trichloroethylene] results in increased expression of CDK6 mRNA (PMID 17905399)
- [Benzene co-treated with methylmercury II co-treated with Trichloroethylene] results in increased expression of CHP1 mRNA (PMID 17905399)
- [Benzene co-treated with methylmercury II co-treated with Trichloroethylene] results in decreased expression of CITED2 mRNA (PMID 17905399)
- [Benzene co-treated with methylmercury II co-treated with Trichloroethylene] results in increased expression of COL1A1 mRNA (PMID 17905399)
- [Benzene co-treated with methylmercury II co-treated with Trichloroethylene] results in decreased expression of COL3A1 mRNA (PMID 17905399)
- [Benzene co-treated with methylmercury II co-treated with Trichloroethylene] results in increased expression of CSNK2A1 mRNA (PMID 17905399)
- [Benzene co-treated with methylmercury II co-treated with Trichloroethylene] results in decreased expression of DHCR24 mRNA (PMID 17905399)
- [Benzene co-treated with methylmercury II co-treated with Trichloroethylene] results in decreased expression of ECE1 mRNA (PMID 17905399)
- [Benzene co-treated with methylmercury II co-treated with Trichloroethylene] results in decreased expression of EGR1 mRNA (PMID 17905399)
- [Benzene co-treated with methylmercury II co-treated with Trichloroethylene] results in increased expression of FBXO3 mRNA (PMID 17905399)
- [Benzene co-treated with methylmercury II co-treated with Trichloroethylene] results in increased expression of ID2 mRNA (PMID 17905399)
- [Benzene co-treated with methylmercury II co-treated with Trichloroethylene] results in decreased expression of IGFBP3 mRNA (PMID 17905399)
- [Benzene co-treated with methylmercury II co-treated with Trichloroethylene] results in increased expression of IL13RA1 mRNA (PMID 17905399)
- [Benzene co-treated with methylmercury II co-treated with Trichloroethylene] results in decreased expression of LTBR mRNA (PMID 17905399)
- [Benzene co-treated with methylmercury II co-treated with Trichloroethylene] results in decreased expression of MAPKAPK2 mRNA (PMID 17905399)
- [Benzene co-treated with methylmercury II co-treated with Trichloroethylene] results in increased expression of MDM2 mRNA (PMID 17905399)
- [Benzene co-treated with methylmercury II co-treated with Trichloroethylene] results in decreased expression of MFGE8 mRNA (PMID 17905399)
- [Benzene co-treated with methylmercury II co-treated with Trichloroethylene] results in increased expression of MTPN mRNA (PMID 17905399)
- [Benzene co-treated with methylmercury II co-treated with Trichloroethylene] results in increased expression of NDUFS1 mRNA (PMID 17905399)
- [Benzene co-treated with methylmercury II co-treated with Trichloroethylene] results in decreased expression of NFKB1 mRNA (PMID 17905399)
- [Benzene co-treated with methylmercury II co-treated with Trichloroethylene] results in decreased expression of NHERF1 mRNA (PMID 17905399)
- [Benzene co-treated with methylmercury II co-treated with Trichloroethylene] results in decreased expression of NR2F6 mRNA (PMID 17905399)
- [Benzene co-treated with methylmercury II co-treated with Trichloroethylene] results in increased expression of PDCL3 mRNA (PMID 17905399)
- [Benzene co-treated with methylmercury II co-treated with Trichloroethylene] results in increased expression of PLD1 mRNA (PMID 17905399)
- [Benzene co-treated with methylmercury II co-treated with Trichloroethylene] results in increased expression of PLS3 mRNA (PMID 17905399)
- [Benzene co-treated with methylmercury II co-treated with Trichloroethylene] results in increased expression of PRLR mRNA (PMID 17905399)
- [Benzene co-treated with methylmercury II co-treated with Trichloroethylene] results in decreased expression of PROC mRNA (PMID 17905399)
- [Benzene co-treated with methylmercury II co-treated with Trichloroethylene] results in increased expression of PTEN mRNA (PMID 17905399)
- [Benzene co-treated with methylmercury II co-treated with Trichloroethylene] results in decreased expression of PTH1R mRNA (PMID 17905399)
- [Benzene co-treated with methylmercury II co-treated with Trichloroethylene] results in decreased expression of PTMS mRNA (PMID 17905399)
- [Benzene co-treated with methylmercury II co-treated with Trichloroethylene] results in decreased expression of PTPRF mRNA (PMID 17905399)
- [Benzene co-treated with methylmercury II co-treated with Trichloroethylene] results in increased expression of RAB9 mRNA (PMID 17905399)
- [Benzene co-treated with methylmercury II co-treated with Trichloroethylene] results in decreased expression of RHOB mRNA (PMID 17905399)
- [Benzene co-treated with methylmercury II co-treated with Trichloroethylene] results in increased expression of RTN4 mRNA (PMID 17905399)
- [Benzene co-treated with methylmercury II co-treated with Trichloroethylene] results in decreased expression of SLC16A1 mRNA (PMID 17905399)
- [Benzene co-treated with methylmercury II co-treated with Trichloroethylene] results in decreased expression of SLCO1A1 mRNA (PMID 17905399)
- [Benzene co-treated with methylmercury II co-treated with Trichloroethylene] results in increased expression of SOS2 mRNA (PMID 17905399)
- [Benzene co-treated with methylmercury II co-treated with Trichloroethylene] results in decreased expression of SPARC mRNA (PMID 17905399)
- [Benzene co-treated with methylmercury II co-treated with Trichloroethylene] results in decreased expression of STOM mRNA (PMID 17905399)
- [Benzene co-treated with methylmercury II co-treated with Trichloroethylene] results in increased expression of SULT2A6 mRNA (PMID 17905399)
- [Benzene co-treated with methylmercury II co-treated with Trichloroethylene] results in decreased expression of TNFRSF1A mRNA (PMID 17905399)
- [Benzene co-treated with methylmercury II co-treated with Trichloroethylene] results in decreased expression of TXNIP mRNA (PMID 17905399)
- [Benzene co-treated with methylmercury II co-treated with Trichloroethylene] results in increased expression of YWHAQ mRNA (PMID 17905399)
